Text mining of the figure suggests these Homo sapiens genes: CRP, CD63, CD81, CD9

Caption: Schematic summary of the effects of PEVs on the MV3 and A2058 spheroids. CRP and FFV PEVs promote melanoma cancer hallmark properties by increasing proliferation, invasion, EV production, and they modulate the PI3K-Akt and MAPK signaling pathways. Specifically, CRP and FFV PEVs upregulate the TGF-β and IFN-I signaling pathways in the MV3 spheroids, respectively. Each PEV type is indicated by a color (CRP: green, FFV: purple, TC: pink, Ca2+: brown). * = p < 0.05, ** = p < 0.01, *** = p < 0.001, **** = p < 0.0001, Δ: the PEVs that were used only in functional assays in the A2058 spheroids
Paper: Platelet-derived extracellular vesicles induced through different activation pathways drive melanoma progression by functional and transcriptional changes. Zeynep Tavukcuoglu, et al. Cell Commun Signal. 2024;22(NA). PMC11658145, F7
Pathway figure: Schematic summary of the effects of PEVs on the MV3 and A2058 spheroids
